# (S)-Autumnaline + NADPH + Oxygen + H+ <=> Isoandrocymbine + NADP+ + 2 H2O
KEGG reaction R08448

Equation
(S)-Autumnaline + NADPH + Oxygen + H+ <=> Isoandrocymbine + NADP+ + 2 H2O

Compounds
H2O (C00001, H2O)
NADPH (C00005, C21H30N7O17P3)
NADP+ (C00006, C21H29N7O17P3)
Oxygen (C00007, O2)
H+ (C00080, H)
(S)-Autumnaline (C16707, C21H27NO5)
Isoandrocymbine (C16708, C21H25NO5)

Substrate-product pairs
(S)-Autumnaline / Isoandrocymbine (RC02285)

Pathways
Isoquinoline alkaloid biosynthesis (map00950)
Biosynthesis of secondary metabolites (map01110)

Enzymes
(EC 1.14.21.-)
